Pathway figure: Prevention of Testicular Damage by Indole Derivative MMINA via Upregulated StAR and CatSper Channels with Coincident Suppression of Oxidative Stress and Inflammation: In Silico and In Vivo Validation
Paper: Prevention of Testicular Damage by Indole Derivative MMINA via Upregulated StAR and CatSper Channels with Coincident Suppression of Oxidative Stress and Inflammation: In Silico and In Vivo Validation. Tayyaba Afsar, et al. Antioxidants (Basel). 2022 Oct;11(10):2063. PMC9598787, F7
Candidate Homo sapiens genes, from OCR of the figure and alias matching: TRADD, SOCS3, MCL1
Candidate Mus musculus genes, from OCR of the figure and alias matching: Tradd, Socs3, Mcl1

Caption: Proposed pathways of MMINA effect on the signal transduction of inflammatory biomarkers. Cytokine/JAK-STAT signaling and TNFalpha/NF-κβ signaling mainly contribute to the manifestation of inflammation. MMINA downregulates the expression of NF-κβ, TNFalpha, and STAT3 at mRNA and protein levels and reduces inflammation. COX2 pathway crosstalk also activates the NF-κβ signaling and contributes to inflammation. MMINA also regulates COX2 expression and inhibits this pathway.
